NEMF: innate immunity interactions
Curated in InnateDB. Organism: Homo sapiens.

- ZBTB38 interacts with NEMF (physical association). anti bait coimmunoprecipitation, epithelial cell, embryonic kidney cell line, PMID 26186194